# Enterovirus C capsid protein VP1
KEGG ortholog K25127
Symbol: VP1

Pathways
  Viral genome structure (map03230)
  Virion - Enterovirus (map03263)
